Alpha-ribazole biosynthesis in Ectopseudomonas mendocina (strain ymp) (Pseudomonas mendocina)

Class: Nucleoside biosynthesis

Sub-pathway: alpha-ribazole from 5,6-dimethylbenzimidazole
Step 1 of 2: Nicotinate-nucleotide--dimethylbenzimidazole phosphoribosyltransferase, gene cobT (Pmen_1757), UniProt A4XT55, EC 2.4.2.21
  5,6-dimethylbenzimidazole + nicotinate beta-D-ribonucleotide = alpha-ribazole 5'-phosphate + nicotinate + H(+) [RHEA:11196]
  Evidence for the pathway: by sequence model
